Formation of selenosugars for excretion

Organism: Homo sapiens
Source: Reactome R-HSA-2408499; GO: selenium compound metabolic process (GO:0001887)

Part of: Selenoamino acid metabolism

Selenite (SeO3(2-)), potentially formed from oxidised H2Se, combines with glutathione (GSH) and 1beta-methylseleno-N-acetyl-D-galactosamine derivative to form selonosugars which are further metabolised and then excreted.
PMID: 12441402, 16842833

Steps in order:

1. GSSeH combines with bGalNAc derivative to form GSSebGalNac
1beta-methylseleno-N-acetyl-D-galactosamine (bGalNAc ) derivative combines with glutathioselenol (GSSeH) to form 1beta-glutathionylseleno-N-acetyl-D-galactosamine (GSSebGalNac) aka selenosugar A by an unknown mechanism. The actual enzyme or enzymes involved have yet to be identified. This reaction is inferred from the event in rat (Kobayashi et al. 2002).
Equation: GSSeH + bGalNAc derivative => GSSebGalNac
Compartment: cytosol
Catalyst: unknown selenosugar synthase, transferase activity (EC 2)
Where:
  GSSeH = glutathioselenol
  bGalNAc derivative = N-acetyl-beta-D-galactosaminyl group
  GSSebGalNac = 1beta-glutathionylseleno-N-acetyl-D-galactosamine
PMID: 12441402
Follows, from another pathway: GSSeSG is reduced to GSSeH and GSH by GSR (in Metabolism of ingested H2SeO4 and H2SeO3 into H2Se)
Leads to: step 2

2. GSSebGalNac is reduced and methylated to MeSebGalNac
1beta-glutathionylseleno-N-acetyl-D-galactosamine (GSSebGalNac) aka selenosugar A is converted into 1beta-methylseleno-N-acetyl-D-galactosamine (MeSebGalNac) aka selenosugar B by an unknown mechanism. The actual enzyme or enzymes involved have yet to be identified. This reaction is inferred from the event in rat (Kobayashi et al. 2002).
Equation: GSSebGalNac + SAM => MeSebGalNac + GSH + SAH
Compartment: cytosol
Catalyst: unknown selenosugar methylase, methyltransferase activity (EC 2.1.1)
Where:
  SAM = S-adenosyl-L-methionine zwitterion
  MeSebGalNac = 1beta-methylseleno-N-acetyl-D-galactosamine
  GSH = glutathionate(1-)
  SAH = S-adenosyl-L-homocysteine zwitterion
PMID: 12441402
Leads to: step 4, step 3
Leads on, in another pathway, to: GSSeH condenses with GSH to form H2Se and GSSG (in Metabolism of ingested H2SeO4 and H2SeO3 into H2Se); SeO3(2-) combines with GSH to form GSSeSG and GSSG (in Metabolism of ingested H2SeO4 and H2SeO3 into H2Se)

3. MeSebGalNac is hydrolysed to MeSeH and bGalNac
1beta-methylseleno-N-acetyl-D-galactosamine (MeSebGalNac) aka selenosugar B is hydrolysed to methylselenol (MeSeH) and N-acetyl-beta-D-galactosamine (bGalNac) by an unknown mechanism. The actual enzyme or enzymes involved have yet to be identified. This reaction is inferred from the event in rat (Suzuki et al. 2006).
Equation: MeSebGalNac + H2O => bGalNAc + MeSeH
Compartment: cytosol
Catalyst: unknown selenosugar hydrolase, hydrolase activity, acting on glycosyl bonds (EC 3.2)
Where:
  bGalNAc = N-acetyl-beta-D-galactosamine
  MeSeH = methylselenol
PMID: 16842833
Leads on, in another pathway, to: MeSeH is hydrolysed to H2Se by methylselenol demethylase (in Metabolism of ingested SeMet, Sec, MeSec into H2Se); MeSeH is methylated to Me2Se by MeSeH methyltransferase (in Methylation of MeSeH for excretion)

4. MeSebGalNac is oxidatively cleaved to MeSeO2H and 2-acetamidoglucal
1beta-methylseleno-N-acetyl-D-galactosamine (MeSebGalNac) aka selenosugar B is oxidatively cleaved to methylseleninic acid (MeSeO2H) and 2-acetamidoglucal by an unknown mechanism. The actual enzyme or enzymes involved have yet to be identified. This reaction is inferred from the event in rat (Suzuki et al. 2006).
Equation: MeSebGalNac => 2-acetamidoglucal + MeSeO2H
Compartment: cytosol
Catalyst: unknown selenosugar oxidase, oxidoreductase activity, acting on paired donors, with incorporation or reduction of molecular oxygen (EC 1.14)
Where:
  MeSeO2H = methylseleninic acid
PMID: 16842833
Leads on, in another pathway, to: MeSeO2H is reduced to MeSeOH by TXNRD1 (in Metabolism of ingested MeSeO2H into MeSeH)